Glycan: (Gal)2 (GalNAc)3 (Neu5Ac)1 (Neu5Gc)1 (Ser/Thr)1
KEGG glycan G04461

[Properties]
* Mass: 1532.4 (Ser/Thr)
* Composition: (Gal)2 (GalNAc)3 (Neu5Ac)1 (Neu5Gc)1 (Ser/Thr)1

[Cross-references]
* CCSD
* GlyTouCan: G06905JT
* JCGGDB: JCGG-STR001058
